Organism: Mus musculus
Source: miRTarBase
Content: experimentally tested microRNA to target interactions; genes are those of the organism named

Weak evidence from HITS-CLIP聽, PMID 24038734 (2):
Ankrd69, Vav3

microRNA: hsa-miR-1180-5p
